hsa-miR-519c-5p
Homo sapiens, miRTarBase

Content: experimentally tested microRNA to target interactions; genes are those of the organism named

Weak evidence from HITS-CLIP, PMID 19536157 (5):
- C10orf105 (chromosome 10 open reading frame 105)
- MTF1 (metal regulatory transcription factor 1)
- MTHFD1L (methylenetetrahydrofolate dehydrogenase (NADP+ dependent) 1 like)
- PPP1R3E (protein phosphatase 1 regulatory subunit 3E)
- RANBP6 (RAN binding protein 6)

Weak evidence from HITS-CLIP, PMID 23313552 (3):
- HOOK3 (hook microtubule tethering protein 3)
- ATP11A (ATPase phospholipid transporting 11A)
- RABGEF1 (RAB guanine nucleotide exchange factor 1)

Weak evidence from HITS-CLIP, PMID 23824327 (8):
ADH5, SLC35G1, ULBP3, SV2C, TAOK1, TAS2R30, DYRK4, TNFAIP3

Weak evidence from HITS-CLIP, PMID 27418678 (2):
- ATP5PB (ATP synthase peripheral stalk-membrane subunit b)
- NFATC3 (nuclear factor of activated T cells 3)

Weak evidence from PAR-CLIP, PMID 20371350 (9):
AURKA GRPEL2 GTPBP3 RPL41 SLC31A1 TAF7 TEF TOB2 USP45

Weak evidence from PAR-CLIP, PMID 21572407 (7):
- BEND4 (BEN domain containing 4)
- CBX4 (chromobox 4)
- CCNG1 (cyclin G1)
- H3-5 (H3.5 histone)
- PMAIP1 (phorbol-12-myristate-13-acetate-induced protein 1)
- PPP1R12A (protein phosphatase 1 regulatory subunit 12A)
- TJAP1 (tight junction associated protein 1)

Weak evidence from PAR-CLIP, PMID 22012620 (4):
- PCSK1 (proprotein convertase subtilisin/kexin type 1)
- EIF4H (eukaryotic translation initiation factor 4H)
- HEPHL1 (hephaestin like 1)
- ZNF566 (zinc finger protein 566)

Weak evidence from PAR-CLIP, PMID 22100165 (6):
- FOXO1 (forkhead box O1)
- HPS4 (HPS4 biogenesis of lysosomal organelles complex 3 subunit 2)
- KDM5A (lysine demethylase 5A)
- NDUFV3 (NADH:ubiquinone oxidoreductase subunit V3)
- TMEM245 (transmembrane protein 245)
- TRPV2 (transient receptor potential cation channel subfamily V member 2)

Weak evidence from PAR-CLIP, PMID 23446348 (8):
- RPRD2 (regulation of nuclear pre-mRNA domain containing 2)
- H3-3B (H3.3 histone B)
- AMD1 (adenosylmethionine decarboxylase 1)
- MSANTD4 (Myb/SANT DNA binding domain containing 4 with coiled-coils)
- CYGB (cytoglobin)
- PPP2CA (protein phosphatase 2 catalytic subunit alpha)
- CDC5L (cell division cycle 5 like)
- MRPL51 (mitochondrial ribosomal protein L51)

Weak evidence from PAR-CLIP, PMID 23592263 (1):
TERF2IP

Weak evidence from PAR-CLIP, PMID 24398324 (1):
NRAS

Weak evidence from PAR-CLIP, PMID 26701625 (4):
ACACA ACTG1 GATAD2A NCAN

Weak evidence from PAR-CLIP, PMID 27292025 (3):
- CALM1 (calmodulin 1)
- OCLN (occludin)
- RPL13A (ribosomal protein L13a)
